2-aminoethoxydiphenyl borate
Xenopus tropicalis, Comparative Toxicogenomics Database, MeSH C109986

2-aminoethoxydiphenyl borate results in increased activity of protein:
- TRPA1 (PMID 22791718)
